glutaryl-CoA degradation
GO-CAM causal activity model. Organism: Saccharomyces cerevisiae S288C.

Steps, upstream to downstream:
1. 
   hydron + glutaryl-CoA(5-) => trans-4-carboxybut-2-enoyl-CoA(5-) [GO_REF:0000123]
   occurs in: cytosol [GO_REF:0000123]
   part of: carboxylic acid catabolic process [GO_REF:0000123]
2. 
   hydron + trans-4-carboxybut-2-enoyl-CoA(5-) => carbon dioxide + crotonoyl-CoA(4-) [GO_REF:0000123]
   occurs in: cytosol [GO_REF:0000123]
   part of: carboxylic acid catabolic process [GO_REF:0000123]
3. 3-hydroxyacyl-CoA dehydratase activity, enabled by FOX2 [automatically integrated combinatorial: GO_REF:0000123]
   crotonoyl-CoA(4-) + water => (S)-3-hydroxybutanoyl-CoA(4-) [GO_REF:0000123]
   occurs in: cytosol [GO_REF:0000123]
   part of: carboxylic acid catabolic process [GO_REF:0000123]
   provides input for step 5 (FOX2 (3S)-3-hydroxyacyl-CoA dehydrogenase (NAD+) activity) [automatically integrated combinatorial: GO_REF:0000123]
4. 3-hydroxyacyl-CoA dehydratase activity, enabled by PHS1 [automatically integrated combinatorial: GO_REF:0000123]
   water + crotonoyl-CoA(4-) => (S)-3-hydroxybutanoyl-CoA(4-) [GO_REF:0000123]
   occurs in: cytosol [GO_REF:0000123]
   part of: carboxylic acid catabolic process [GO_REF:0000123]
   provides input for step 5 (FOX2 (3S)-3-hydroxyacyl-CoA dehydrogenase (NAD+) activity) [automatically integrated combinatorial: GO_REF:0000123]
5. (3S)-3-hydroxyacyl-CoA dehydrogenase (NAD+) activity, enabled by FOX2 [automatically integrated combinatorial: GO_REF:0000123]
   (S)-3-hydroxybutanoyl-CoA(4-) + NAD(1-) => hydron + acetoacetyl-CoA(4-) + NADH(2-) [GO_REF:0000123]
   occurs in: cytosol [GO_REF:0000123]
   part of: carboxylic acid catabolic process [GO_REF:0000123]
   provides input for step 6 (ERG10 acetyl-CoA C-acetyltransferase activity) [automatically integrated combinatorial: GO_REF:0000123]
6. acetyl-CoA C-acetyltransferase activity, enabled by ERG10 [automatically integrated combinatorial: GO_REF:0000123]
   acetoacetyl-CoA(4-) + coenzyme A(4-) => acetyl-CoA(4-) [GO_REF:0000123]
   occurs in: cytosol [GO_REF:0000123]
   part of: carboxylic acid catabolic process [GO_REF:0000123]

Gene products: ERG10, FOX2, PHS1